Lee2018 - Avian human bilinear incidence (BI) model (BioModels BIOMD0000000716)

Organism: Homo sapiens; H5N6 subtype; Aves
Publication: doi:10.1016/j.idm.2018.03.004
Annotated as: NCIT:C3439, EFO:0005222

Compartments: Bird Population (size 1) ; Human Population (size 1) 

Species
- Susceptible bird (S_b) [Bird Population]: symbol S_b; initial 244956
- Infected bird (I_b) [Bird Population]: symbol I_b; initial 36485
- Susceptible human (S_h) [Human Population]: symbol S_h; initial 171977
- Infected Human (I_a) [Human Population]: symbol I_a; initial 0

Reactions
1. Birth of susceptible bird: (nothing) => Susceptible bird (S_b) [Bird Population]
   rate = compartment * Constant_flux__irreversible(LAMBDA_b)
2. Natural death of susceptible bird: Susceptible bird (S_b) [Bird Population] => (nothing)
   rate = compartment * mu_b * S_b
   EFO:0000480
3. Infection of susceptible bird: Susceptible bird (S_b) [Bird Population] => Infected bird (I_b) [Bird Population]
   modifier: Infected bird (I_b) [Bird Population]
   rate = compartment * Rate_for_reaction_3__1(beta_b, S_b, I_b)
   NCIT:C128320
4. Disease related death of infected bird: Infected bird (I_b) [Bird Population] => (nothing)
   rate = compartment * delta_b * I_b
   EFO:0000480
5. Natural death of infected bird: Infected bird (I_b) [Bird Population] => (nothing)
   rate = compartment * mu_b * I_b
   EFO:0000480
6. Birth of susceptible human: (nothing) => Susceptible human (S_h) [Human Population]
   rate = Human_Population * Constant_flux__irreversible(LAMBDA_h)
7. Natural death of susceptible human: Susceptible human (S_h) [Human Population] => (nothing)
   rate = Human_Population * mu_h * S_h
   EFO:0000480
8. Infection of susceptible human: Susceptible human (S_h) [Human Population] => Infected Human (I_a) [Human Population]
   modifier: Infected bird (I_b) [Bird Population] (raises the rate)
   rate = Rate_for_reaction_8__2(beta_bh, S_h, I_b)
   NCIT:C128320
9. Disease related death of infected human: Infected Human (I_a) [Human Population] => (nothing)
   rate = Human_Population * d * I_a
   EFO:0000480
10. Natural death of infected human: Infected Human (I_a) [Human Population] => (nothing)
   rate = Human_Population * mu_h * I_a
   EFO:0000480

Rules and equations
- Nb = S_b + I_b
- Nh = S_h + I_a
- LAMBDA_b = 2060 / 365
- LAMBDA_h = 23.7 * ModelValue_1 / 365000
- mu_b = 1 / (2 * 365)
- mu_h = 1 / (69.2 * 365)
- beta_bh = 16 / (108 * 1000000 * 912.5)
- beta_b = 45685 / (439197 * 30)
- beta_v = 45685 / (2 * 439197 * 30)
- d = 6 / (108 * 1000000 * 912.5)
- delta_b = 45682 / (439197 * 30)

Functions
- Constant_flux__irreversible(v) = v
- Rate_for_reaction_3__1(beta_b, S_b, I_b) = beta_b * S_b * I_b
- Rate_for_reaction_8__2(beta_bh, S_h, I_b) = beta_bh * S_h * I_b

Parameters
H_b = 180000; H_bh = 120000; H_v = 850; p = 0; phi = 0; gamma_b = 0.003; c = 0; q = 0; ModelValue_1 (Initial for Nh) = 171977

Initial assignments
- ModelValue_1 = Nh